Nemaline Myopathy, Childhood Onset
Organism: Homo sapiens
Source: DisGeNet, disease

Members (7):
ACTA1, KBTBD13, KLHL41, MYPN, NEB, TPM2, TPM3